Organism: Desulforamulus reducens (strain ATCC BAA-1160 / DSM 100696 / MI-1) (Desulfotomaculum reducens)

Sub-pathway: D-glyceraldehyde 3-phosphate and beta-D-fructose 6-phosphate from D-ribose 5-phosphate and D-xylulose 5-phosphate (non-oxidative stage)
Step 2 of 3: Transaldolase, gene tal (Dred_3175), UniProt A4J9C4, EC 2.2.1.2
  D-sedoheptulose 7-phosphate + D-glyceraldehyde 3-phosphate = D-erythrose 4-phosphate + beta-D-fructose 6-phosphate [RHEA:17053]
  Location: Cytoplasm
  Evidence for the pathway: by sequence model

Pathway: pentose phosphate pathway (carbohydrate degradation) in Desulforamulus reducens (strain ATCC BAA-1160 / DSM 100696 / MI-1) (Desulfotomaculum reducens).
